# MED4 regulon

Organism: Saccharomyces cerevisiae S288C
Source: Gene Ontology annotations (SGD)

Targets (4):
- SSA4 (S000000905), Hsp70 family chaperone SSA4: target of RNA polymerase II core promoter sequence-specific DNA binding, direct assay, during or as part of cellular response to heat, PMID 23447536
- ZPR1 (S000003443), zinc finger-containing protein ZPR1: target of RNA polymerase II core promoter sequence-specific DNA binding, direct assay, during or as part of cellular response to heat, PMID 23447536
- HSP104 (S000003949), chaperone ATPase HSP104: target of RNA polymerase II core promoter sequence-specific DNA binding, direct assay, during or as part of cellular response to heat, PMID 23447536
- HSP82 (S000006161), Hsp90 family chaperone HSP82: target of RNA polymerase II core promoter sequence-specific DNA binding, direct assay, during or as part of cellular response to heat, PMID 23447536

Regulator gene: S000005700, Med4p
